CDP-diacylglycerol Biosynthesis

ModelSEED biochemistry holds 20 reactions in this class.

Broader classes: Phospholipid Biosynthesis; Fatty Acid and Lipid Biosynthesis

Pathways whose reactions all fall in this class (3):
- CDP-diacylglycerol biosynthesis I (14 reactions)
- CDP-diacylglycerol biosynthesis II (9 reactions)
- CDP-diacylglycerol biosynthesis III (10 reactions)